Mutational heterogeneity of angioimmunoblastic T-cell lymphoma indicates distinct lymphomagenic pathways
Mutational heterogeneity of angioimmunoblastic T-cell lymphoma indicates distinct lymphomagenic pathways. Mathijs Willemsen, et al. Blood Cancer J. 2018 Jan;8(1):6. PMC5802554, F1

Our statistical analysis has identified three potentially distinct lymphomagenic pathways in AITL. The classic pathway accounts for approximately 60% of AITL cases and is characterized by the RHOA G17V mutation in association with several other recurrent mutations. The alternative pathway accounts for approximately 25% of AITL cases and is characterized by mutations in VAV1 or potentially other members of the Rho family of GTPases or their regulatory proteins. The mutations that drive the remaining approximately 15% of AITL cases are unknown. It is possible that mutations in signaling pathways directly regulating TFH differentiation contribute to these cases

Possible Homo sapiens genes, matched automatically to the figure's text: TET2, VAV1, DNMT3A, RHOA, IDH2, CD28
